# Holliday junction ATP-dependent DNA helicase ruvB (ruvB, b1860, UniProt P0A812)

Organism: Escherichia coli K-12 MG1655
EC: 3.6.4.-
Location: Cytoplasmic
General function: Replication, recombination and repair
Specific function: The ruvA-ruvB complex in the presence of ATP renatures cruciform structure in supercoiled DNA with palindromic sequence, indicating that it may promote strand exchange reactions in homologous recombination. RuvAB is an helicase that mediates the Holliday junction migration by localized denaturation and reannealing

## Metabolites
Adenosine triphosphate; ADP; Inorganic phosphate; Water

## Gene Ontology
Function: adenyl nucleotide binding; adenyl ribonucleotide binding; ATP binding; binding; catalytic activity; DNA binding; DNA helicase activity; four-way junction helicase activity; helicase activity; hydrolase activity; hydrolase activity, acting on acid anhydrides; hydrolase activity, acting on acid anhydrides, in phosphorus-containing anhydrides; nucleic acid binding; nucleoside binding; nucleoside-triphosphatase activity; nucleotide binding; purine nucleoside binding; pyrophosphatase activity
Process: cellular macromolecule metabolic process; DNA metabolic process; DNA recombination; DNA repair; macromolecule metabolic process; metabolic process

## References
PMID 3279394, PMID 9278503, PMID 16738553, PMID 9097040, PMID 2842314, PMID 8433990, PMID 9442895